Smilagenin
KEGG compound C08913
Also called: (25R)-5beta-Spirostan-3beta-ol

## Properties
Formula: C27H44O3
Exact mass: 416.3290
Mol weight: 416.64

## Classification
Compounds with biological roles > Steroids > 27-Carbon atoms > Spirostan derivatives
Lipids > ST  Sterol lipids > ST01 Sterols > ST0108 Spirostanols and derivatives
Phytochemical compounds > Terpenoids > Steroids > Spirostan

## Cross-references
CAS: 126-18-1
PubChem: 11105
ChEBI: 28933
LIPIDMAPS: LMST01080005
KNApSAcK: C00003592 C00032186
NIKKAJI: J5.381C
